# MAB21L3
Organism: Homo sapiens
Identifier: Q8N8X9
Protein name: Protein mab-21-like 3

Regulation collected from pathway and interaction resources:
- AR (Androgen receptor) regulates transcription of MAB21L3 [HTRIdb; PMID 20610535]
- Binding partners, no direction known: AGGF1 [HuRI, IntAct; PMID 31515488, 32296183]; LZTS2 [HuRI, IntAct; PMID 25416956, 32296183]; STAC3 [HuRI, IntAct; PMID 25416956, 31515488, 32296183]

Intercellular roles and location: intracellular